PP-Dol(-a1)GlcNAc (cpd30288) in ModelSEED biochemistry

Formed in:
- UDP-N-acetylglucosamine + 2 H+ + Dolichyl phosphate <=> UMP + PP-Dol(-a1)GlcNAc (rxn35299)
Consumed in:
- UDP-N-acetylglucosamine + PP-Dol(-a1)GlcNAc <=> UDP + H+ + PP-Dol(-a1)GlcNAc(4-b1)GlcNAc (rxn35300)